2,4-dihydroxycinnamate (cpd28799) in ModelSEED biochemistry

formula C9H8O4, charge 0, mass 180.16

Synonyms: 2,4-dihydroxycinnamicacid

Formed in:
- 4-Coumarate <=> 2,4-dihydroxycinnamate (rxn28461)
Consumed in:
- 2,4-dihydroxycinnamate <=> H2O + Umbelliferone (rxn28462)